# CCT3-TUBB2A complex

Organism: Homo sapiens
Source: CORUM
Cell line: HeLa cells
Purification: western blot; fluorescence microscopy; Identification by mass spectrometry
Reference: PMID 26496610

CCT is responsible for the folding of a few essential cellular proteins, including actin and tubulin (PMID: 12083524). CCT3 was found to interact with TUBB2A (PMID: 26496610).

Subunits (2):
- TUBB2A (tubulin beta 2A class IIa): Tubulin beta-2A chain
- CCT3 (chaperonin containing TCP1 subunit 3): T-complex protein 1 subunit gamma

Functions: protein folding; beta-tubulin binding
Disease: De novo mutations in the beta-tubulin gene TUBB2A cause simplified gyral patterning and infantile-onset epilepsy (PMID: 24702957).
